EC 1.8.1.9: thioredoxin-disulfide reductase (BRENDA) (part 14 of 22)

Function (continued):
- metabolism (regulation of enzyme activity based on thiol-disulfide exchange is a regulatory mechanism in which the protein disulfide reductase activity of thioredoxins (TRXs) plays a central role. Plant chloroplasts are equipped with a complex set of up to 20 TRXs and TRX-like proteins, the activity of which is supported by reducing power provided by photosynthetically reduced ferredoxin (FDX) with the participation of a FDX-dependent TRX reductase (FTR). Therefore, the FDX-FTR-TRXs pathway allows the regulation of redox-sensitive chloroplast enzymes in response to light. In addition, chloroplasts contain an NADPH-dependent redox system, termed NTRC, which allows the use of NADPH in the redox network of these organelles. The NTRC gene encodes a polypeptide containing both NTR and TRX domains. NTRC is unique to oxygenic photosynthetic organisms. Both redox systems, NTRC and FDX-FTR-TRXs, participate in fine-tuning chloroplast performance in response to changes in light intensity. Participation of 2-Cys peroxiredoxin (2-Cys PRX), a thiol-dependent peroxidase, in the control of the reducing activity of chloroplast TRXs as well as in the rapid oxidation of stromal enzymes upon darkness. Analysis of relationship of 2-Cys PRXs with NTRC and the FDX-FTR-TRXs redox systems for fine-tuning chloroplast performance in response to changes in light intensity and darkness, overview. The activity of thiol-dependent peroxidases (TPXs) relies on the disulfide reductase activity of NTRC, TRXs, and glutaredoxins (GRXs)); Arabidopsis thaliana [Cejudo 2021]
- metabolism (the TrxR/Pdo redox cascade can use H2 as the electron donor when the frhAGB-encoded hydrogenase mediates electron transfer. When FrhAGB is replaced with FrhAG, it also catalyzes the reduction of Pdo with slightly weaker activity. The specific activity of the FrhAG hydrogenase is 40% lower than that of the FrhAGB hydrogenase); Thermococcus onnurineus [Jung 2020]
- metabolism (the TrxR/thioredoxin pathway is of central importance in limiting cellular reactive oxygen species); Homo sapiens [Tibodeau 2009]
- metabolism (the enzyme is involved in a thioredoxin like system with thioredoxin reductase (PH1426). The redox potential of the redox protein is similar to that of thioredoxin from Escherichia coli and lower than that of glutathione); Pyrococcus furiosus [Kashima 2003]
- physiological function (Arabidopsis thaliana NtrC knockout mutants show lower magnesium protoporphyrin IX and magnesium protoporphyrin IX monomethylester steady-state levels, the substrate and the product of protoporphyrin IX methyltransferase CHLM preceding MgPMME cyclase, while protoporphyrin IX strongly accumulates in mutant leaves after 5-aminolevulinic acid feeding. The mutant has a reduced capacity to synthesize 5-aminolevulinic acid and reduced CHLM activity compared with the wild-type. The contents of glutamyl-transfer RNA reductase1 and CHLM are reduced. NtrC physically interacts with glutamyl-transfer RNA reductase1 and CHLM. NtrC mutant plants contain partly oxidized CHLM, the wild-type has only reduced CHLM); Arabidopsis thaliana [Richter 2013]
- physiological function (Arabidopsis thaliana plants lacking NtrC tolerate high light intensities, display drastically elevated non-photochemical quenching component qE, have larger trans-thylakoid pH differences and have 10fold higher zeaxanthin levels under low and medium light intensities. A double-knockout mutant, lacking additionally photosystem II component PsbS, is devoid of qE. This double mutant grows faster than the NtrC mutant and has a higher chlorophyll content. The photosystem II activity is partially restored, and linear electron transport rates under low and medium light intensities are twice as high as compared with plants lacking NtrC alone); Arabidopsis thaliana [Naranjo 2016]
- physiological function (HepG2 cells utilize cytosolic thioredoxin reductase TrxR1 and thioredoxin to defend against the high glucose/palmitate-mediated increase in reactive oxygen species. Enhanced TrxR1/thioredoxin palmitoylation occurs in parallel with a decrease in their activities); Homo sapiens [Qin 2015]
- physiological function (NADPH thioredoxin reductase C functions as an electron donor to 2-Cys peroxiredoxin and transfers the reducing power from NADPH to the peroxiredoxin, which reduces peroxides in the cyanobacterium under oxidative stress); Thermosynechococcus vestitus [Sueoka 2009]
- physiological function (NTRC is maintained at a constant level during hardening and functions as an antioxidant with 2-Cys peroxiredoxin in the acquisition of freezing tolerance of Chlorella); Chlorella vulgaris [Machida 2009]
- physiological function (NTRC is the most important pathway for chloroplast 2-Cys peroxiredoxins reduction, probably the only one during the night); Arabidopsis thaliana [Kirchsteiger 2009]
- physiological function (NTRC regulates several key processes, including chlorophyll biosynthesis and the shikimate pathway, in chloroplasts. NTRC has a critical role in the regulation of photoperiod-dependent metabolic and developmental processes in Arabidopsis); Arabidopsis thaliana [Lepistoe 2009]
- physiological function (Trr2/Trx3 and Trr2/GSH systems exhibit similar capacities for supporting peroxidredoxin 1 catalysis. TRR2 is required for cadmium and hydrogen peroxide resistance promoted by overexpression of peroxiredoxin 1); Saccharomyces cerevisiae [Greetham 2009]
- physiological function (Trx1 shows reversible association with tissue factor in human serum and plasma samples. The association is dependent on Trx1 residue Cys73 that bridges tissue factor residue Cys209 via a disulfide bond. Trx1 Cys73 is absolutely required for Trx1 to interfere with factor FVIIa binding to purified and cell-surface tissue factor, consequently suppressing tissue factor-dependent procoagulant activity and proteinase-activated receptor-2 activation. Trx1/TrxR plays an important role in sensing the alterations of NADPH/NADP+ states and transducing this redox-sensitive signal into changes in tissue factor activity. With NADPH, Trx1/TrxR facilitates the reduction of tissue factor, causing a decrease in tissue factor activity, with NADP+, Trx1/TrxR promotes the oxidation of tissue factor, leading to an increase in its activity); Homo sapiens [Wang 2013]
- physiological function (TrxR from the hyperthermophilic archaeon Thermococcus onnurineus strain NA1 is known to catalyze the reduction of disulfide bonds of a Pdo protein by the electrons provided by NAD(P)H. In Thermococcus onnurineus NA1, the frhAGB-encoded hydrogenase, a homologue of the F420-reducing hydrogenase of methanogens, interacts with thioredoxin reductase (TrxR). Electrons derived from H2 oxidation by the frhAGB-encoded hydrogenase are transferred to TrxR and reduced Pdo (protein disulfide oxidoreductase, UniProt ID B6YTB7), a redox partner of TrxR. Interaction and electron transfer are observed between TrxR and the heterodimeric hydrogenase complex (FrhAG) as well as the heterotrimeric complex (FrhAGB). Hydrogen-dependent reduction of TrxR is 7fold less efficient than when NADPH is the electron donor. TrxR can use H2 as an electron donor with the aid of the frhAGB-encoded hydrogenase as well as NADPH in Thermococcus onnurineus strain NA. The frhAGB-encoded hydrogenase can transfer electrons derived from oxidation of H2 to a protein target by direct contact without the involvement of an electron carrier, which is distinct from the mechanism of its homologue, F420-reducing hydrogenases of methanogens. The TrxR (TON_1603) of the hyperthermophilic archaeon Thermococcus onnurineus strain NA1 is a typical prokaryotic NADP-dependent thioredoxin reductase (NTR) with a preference for NADPH over NADH. The TrxR/Pdo redox couple is capable of reducing cystine to cysteine, which subsequently reduced dimethyl sulfoxide (DMSO) to dimethylsulfide (DMS). Because growth is enhanced by substituting DMSO for elemental sulfur (S0) as an electron sink for excess reducing power); Thermococcus onnurineus [Jung 2020]
- physiological function (TrxR helps maintenance of redox homeostasis in Plasmodium infection. TrxR is essential for the survival of erythrocytic stages of parasites); Plasmodium berghei [Kapoor 2009]
- physiological function (TrxR1 plays a key role in protection against oxidant stress); Apis cerana cerana [Yang 2010a]
- physiological function (Txnrd1 gene is essential for normal development during embryogenesis); Mus musculus [Arner 2009]
- physiological function (Txnrd2 gene is essential for normal development during embryogenesis); Mus musculus [Arner 2009]
- physiological function (a double knockout mutant lacking NtrC and sulfiredoxin shows a phenotype similar to the NtrC mutant, while the sulfiredoxin mutant resembles wild-type plants. The deficiency of NtrC causes reduced overoxidation of 2-Cys peroxiredoxins, whereas the deficiency of sulfiredoxin has the opposite effect. The disulfide bond linking the resolving and peroxidatic cysteines protects the latter from overoxidation. The overoxidation of chloroplast 2-Cys peroxiredoxins shows no circadian oscillation. The low level of 2-Cys peroxiredoxin overoxidation in the NtrC mutant is light dependent); Arabidopsis thaliana [Puerto-Galan 2015]
- physiological function (a knockout mutant strain displays higher level of reactive oxygen species in normal growth conditions. Oxidative stress treatments such as hydrogen peroxide, methyl-viologen or high light irradiance lead to an increase in the expression of genes related to reactive oxygen species detoxification, including NtrC and peroxiredoxin genes, with a concomitant increase in the amount of NtrC and 2-Cys peroxiredoxin. The mutant shows a pronounced overoxidation of 2-Cys peroxiredoxin and a time-delay recovery of its reduced form upon oxidative stress treatments); Nostoc sp. PCC 7120 = FACHB-418 [Sanchez-Riego 2016]
- physiological function (chloroplasts contain an NADPH-dependent redox system, termed NTRC, which allows the use of NADPH in the redox network of these organelles. Redox regulation is an additional layer of control of the signaling function of the chloroplast. Redox regulation based on dithiol-disulfide interchange constitutes an essential regulatory mechanism that allows the rapid adaptation of chloroplast metabolism to light); Arabidopsis thaliana [Cejudo 2021]
- physiological function (enzyme YpdA participates in stress response upon exposure to specific physiologically relevant stresses. Role of YpdA in regulating BSH and BSSB levels, the enzyme is responsible for the recycling of oxidized bacillithiol disulfide (BSSB) to the reduced form (BSH). Enzyme YpdA plays in protecting Staphylococcus aureus cells from the oxidative killing by human neutrophils (PMNs)); Staphylococcus aureus [Mikheyeva 2019]
- physiological function (glutathione deficiency can be rescued by forced expression of xCT (the substrate-specific subunit of the cystine/glutamate antiporter), which additionally requires the presence of functional isoform Txnrd1, but not isoform Txnrd2); Rattus norvegicus [Mandal 2010]
- physiological function (growth rate of isoform Ntr1 mutants is significantly lower than that of control cells); Euglena gracilis [Tamaki 2015]
- physiological function (growth rate of isoform Ntr2 mutants is significantly lower than that of control cells); Euglena gracilis [Tamaki 2015]
- physiological function (isoform Txnrd1 but not Txnrd2 is required for cerebellar development); Mus musculus [Conrad 2009]
- physiological function (loss of glutathione reductase, thioredoxin reductase and thioredoxin peroxidase-encoding genes results in strains severely attenuated in their ability to grow in rice cells and that fail to produce spreading necrotic lesions on the leaf surface. The thioredoxin proteins contribute to cell-wall integrity. Glutathione and thioredoxin gene expression, under axenic growth conditions, is dependent on both the presence of glucose and the sugar/NADPH sensor Tps1); Pyricularia oryzae [Fernandez 2014]
- physiological function (mutants lacking both NtrC and thioredoxin Trxs f, which participate in metabolic redox regulation, or, to a lower extent Trx x, which has antioxidant function, show severe growth-retarded phenotypes, decreased photosynthesis performance, and almost abolished light-dependent reduction of fructose-1,6-bisphosphatase. The combined deficiency of both redox systems provokes aberrant chloroplast ultrastructure. Both the NtrC-Trx f1f2 and NtrC-trx x mutants show high mortality at the seedling stage, which is overcome by the addition of an exogenous carbon source); Arabidopsis thaliana [Ojeda 2017]
- physiological function (overexpression of isoform NTRC in Arabidopsis thaliana leads to a freezing and cold stress tolerance, whereas a knockout mutant shows a stress-sensitive phenotype. The recombinant NTRC proteins exhibits a cryoprotective activity for malate dehydrogenase and lactic dehydrogenase. Recombinant NTRC efficiently protect RNA and DNA from RNase A and metal catalyzed oxidation damage, respectively. The C-terminal thioredoxin domain is required for the nucleic acid-protein complex formation); Arabidopsis thaliana [Moon 2015]
- physiological function (overexpression wild-type NtrC promotes plant growth by increasing leaf size and biomass yield of the rosettes. Complementation of the mutant with the full-length NtrC gene containing an active reductase but an inactive Trx domain, or vice versa, recovers wild-type chloroplast phenotype and, partly, rosette biomass production); Arabidopsis thaliana [Toivola 2013]
- physiological function (plants lacking functional NtrC show localized cell death accompanied by elevated accumulation of hydrogen peroxide in response to Pseudomonas syringae pathogens. The NtrC mutant shows enhanced bacterial growth and disease susceptibility of pathogens and elevated jasmonic acid-mediated signaling pathways in response to Pseudomonas syringae pathogens); Arabidopsis thaliana [Ishiga 2016]
- physiological function (redox regulation in heterotrophic organisms relies on NADPH, thioredoxins, and an NADPH-dependent TRX reductase (NTR). NTRC-dependent regulation of 2-Cys peroxiredoxin (PRX) is critical for optimal function of the photosynthetic apparatus); Arabidopsis thaliana [Gonzalez 2019]
- physiological function (the NADPH-dependent chloroplast thioredoxin system (NTRC) contributes to downregulation of a slow-relaxing constituent of NPQ, whose induction is independent of lumenal acidification. Overexpression of NTRC enhances the ability to adjust the excitation balance between photosystem II (PSII) and photosystem I (PSI), and improves the ability to oxidize the electron transfer chain during changes in light conditions); Arabidopsis thaliana [Nikkanen 2019]
- physiological function (the NtrC-dependent redox regulation of CHLI-1 ATPase contributes to the chlorophyll-deficient phenotype of NtrC mutants); Arabidopsis thaliana [Perez-Ruiz 2014]
- physiological function (the enzyme (NTRC) plays a crucial role in the activation of the NDH-dependent electron flow in darkness (chlororespiration) and during dark to light transitions. The enzyme stimulates the activity of NDH-dependent cyclic electron flow and is involved in the regulation of generation of proton motive force, thylakoid conductivity to protons, and redox balance between the thylakoid electron transfer chain and the stroma during changes in light conditions); Arabidopsis thaliana [Nikkanen 2018]
- physiological function (the enzyme (TrxR) can use NADPH to reduce thioredoxin disulfide which passes the reducing equivalent to its downstream substrates involved in various biomedical events, such as ribonucleotide reductase for deoxyribonucleotide and DNA synthesis, or peroxiredoxins for counteracting oxidative stress); Homo sapiens [Ren 2018]
- physiological function (the mitochondrial thioredoxin/peroxiredoxin system encompasses NADPH, thioredoxin reductase 2 (TrxR2), thioredoxin 2, and peroxiredoxins 3 and 5 (Prx3 and Prx5) and is crucial to regulate cell redox homeostasis via the efficient catabolism of peroxides. Endothelial TrxR2 controls both the steady-state concentration of peroxynitrite, the product of the reaction of superoxide radical and nitric oxide, and the integrity of the vascular system); Mus musculus [Kameritsch 2021]
- physiological function (the thioredoxin reductase-1 splice variant TXNRD1_v3 is an atypical inducer of cytoplasmic filaments and cell membrane filopodia. The glutaredoxin domain of TXNRD1_v3 is an atypical regulator of the cell cytoskeleton that potently induces formation of highly ordered cytoplasmic filaments and cell membrane filopodia); Homo sapiens [Damdimopoulou 2009]
- physiological function (the thioredoxin system has a large number of functions in DNA synthesis, defense against oxidative stress and apoptosis or redox signaling with reference to many diseases); Rattus norvegicus [Holmgren 2010]
- physiological function (the thioredoxin system plays a major role in releasing the L chain of tetanus neurotoxin and botulinum neurotoxins after their translocation across the membrane of the endocytic vesicle); Rattus norvegicus [Pirazzini 2013]
- physiological function (the thioredoxin system, comprising thioredoxin, thioredoxin reductase, and NADPH, is critical for cellular stress response, protein repair, and protection against oxidative damage); Homo sapiens, Rattus norvegicus [Carvalho 2011]
- physiological function (the thioredoxin system, which is composed of NADPH, thioredoxin reductase (TrxR), and thioredoxin (Trx), is one of the major disulfide reductase systems used by bacteria against oxidative stress. This reductase system is crucial for the survival of the pathogenic bacterium Staphylococcus aureus, which lacks a natural glutathione/glutaredoxin (Grx) system); Staphylococcus aureus [Liao 2017]
- physiological function (thioredoxin reductase 1 overexpression upregulates monocyte chemoattractant protein-1 release in human endothelial cells by 34%. TrxR1 enhances reactive oxygen species generation, NF-kappaB activity and subsequent monocyte chemoattractant protein-1 expression in endothelial cells, and may promote rather than prevent vascular endothelium from forming atherosclerotic plaque); Homo sapiens [Liu 2009]
- physiological function (thioredoxin reductase system provides the minimal cytosolic components required for reducing proteins within the ER lumen); Homo sapiens [Cao 2020]
- physiological function (thioredoxin reductase-1 mediates curcumin-induced radiosensitization of squamous carcinoma cells. Overexpressing catalytically active TxnRd1 in HEK-293 cells, with low basal levels of TxnRd1, increases their sensitivity to curcumin alone and to the combination of curcumin and ionizing radiation); Homo sapiens [Javvadi 2010]
- physiological function (transcriptional activation of aniA and norB under microaerobic conditions is dependent on thioredoxin reductase, TrxB plays an important role in promoting the survival of gonococci during cervical infection); Neisseria gonorrhoeae [Potter 2009]
- physiological function (under cadmium stress conditions, NTR activity and thioredoxin h3 and thioredoxin h4 expression are stimulated, while the overall activity of thioredoxin decreases. When incubated with Cd ions in vitro, the disulfide reductase activity of thioredoxin h3 and f isoforms is drastically inhibited. The NADPH status is also affected, since cadmium treatment provokes an increase in oxidized state of coenzyme as compared to control redox ratio); Pisum sativum [Smiri 2013]
- physiological function the enhanced NtrC transcript expression upon methyl viologen treamtment confers oxidative stress tolerance. Overexpressing plants show extreme drought tolerance with lower water loss compared to wild-type and NtrC mutant strains. Drought-responsive genes such as RD29A and DREB2A are enhanced in overexpressing strains by drought, compared to wild-type and NtrC mutant strains; Arabidopsis thaliana [Kim 2017]

Expression:
- expression is affected by alternative splicing resulting in a transcript with premature stop codon, which would produce a truncated form of the enzyme. The standard splicing/alternative splicing (SS/AS) transcripts ratio is higher in photosynthetic tissues from Arabidopsis thaliana, Brachypodium distachyon and Solanum lycopersicum, in line with the higher content of the NtrC polypeptide in these tissues; Solanum lycopersicum, Arabidopsis thaliana [Najera 2017]
- expression is affected by alternative splicing resulting in a transcript with premature stop codon, which would produce a truncated form of the enzyme. The standard splicing/alternative splicing (SS/AS) transcripts ratio is higher in photosynthetic tissues from Arabidopsis thaliana, Brachypodium distachyon and Solanum lycopersicum, in line with the higher content of the NtrC polypeptide in these tissues. Environmental stresses such as cold or high salt affect the SS/AS ratio of the NtrC gene transcripts; Brachypodium distachyon [Najera 2017]
- methyl viologen treatment leads to 2fold induction of transcript expression (up-regulated); Arabidopsis thaliana [Kim 2017]
- up-regulated (OxyR regulates TrxB expression by promoting trxB transcription from the P2 site when oxidative stresses lowers the transcription from the constitutive P1 site); Pseudomonas putida [Hishinuma 2008]
- up-regulated (TxnRd1 expression is elevated by more than 50fold in FaDu and HeLa cells and by more than 20fold in SCC-1 cells compared with either MSK-Leuk1 cells or keratinocytes. TxnRd activity is about 20fold higher in FaDu and HeLa cells and about 7fold higher in SCC-1 cells compared with that in keratinocytes or MSK-Leuk1 cells); Homo sapiens [Javvadi 2010]
- up-regulated (activities of thioredoxin reductase in Plasmodium berghei-infected erythrocytes are higher than those in normal host cells); Plasmodium berghei [Kapoor 2009]
- up-regulated (the expression of TrxR1 can be induced by UV and heat (37°C). The expression level of TrxR1 increases gradually between 0 and 1 h, and is maintained at a high level after 2 h after heat or UV exposure); Apis cerana cerana [Yang 2010a]
- up-regulated (the highest level of enzyme expression is observed after exposure to 10mg/l of Cd+ for 24 h followed by 20 mg/l for 48 h. The upregulation of mRNA is more pronounced after 24 h exposure to 50 and 100 mg/L of paraquat compared to 12 h exposure); Chironomus riparius [Nair 2012]
- up-regulated (the transcript of NTRC increases throughout 24 h hardening, whereas the encoded protein amount and total NTR activity decrease once and the increase during hardening); Chlorella vulgaris [Machida 2009]
- up-regulated (thioredoxin reductase activity gradually increases 4fold within ca. 70 h when cells are transferred to the medium containing 10 nM selenite, selenium is essential for the induction of thioredoxin reductase activity at the translational level but not at the transcriptional level); Emiliania huxleyi [Araie 2008]
- up-regulated (transcription of thioredoxin reductase is markedly elevated in the sarA mutant under conditions of aerobic, as well as micro-aerophilic growth, indicating that SarA acts as a negative regulator of thioredoxin reductase expression, 2-3fold higher level of thioredoxin reductase is observed in the sarA mutant as compared to the wild type strain); Staphylococcus aureus [Ballal 2010]
- up-regulated (wild-type cells exposed to strong oxidants such as H2O2 and hypochlorous acid (HOCl), nitric oxide-generating NOC-12, the toxic electrophilic metabolic byproduct methylglyoxal (MG), and thiol stress-inducing diamide at experimentally determined non-lethal concentrations all show significant increases in fluorescence attributable to enhanced ypdA promoter activity, these increases in transcriptional activity result in enhanced YpdA protein expression, YpdA levels are induced by stress); Staphylococcus aureus [Mikheyeva 2019]

References:
[Sueoka 2009] Sueoka, K.; Yamazaki, T.; Hiyama, T.; Nakamoto, H. The NADPH thioredoxin reductase C functions as an electron donor to 2-Cys peroxiredoxin in a thermophilic cyanobacterium Thermosynechococcus elongatus BP-1 (2009), Biochem. Biophys. Res. Commun., 380, 520-524.
[Conrad 2009] Conrad, M. Transgenic mouse models for the vital selenoenzymes cytosolic thioredoxin reductase, mitochondrial thioredoxin reductase and glutathione peroxidase 4 (2009), Biochim. Biophys. Acta, 1790, 1575-1585.
[Arner 2009] Arner, E.S. Focus on mammalian thioredoxin reductases--important selenoproteins with versatile functions (2009), Biochim. Biophys. Acta, 1790, 495-526.
[Hishinuma 2008] Hishinuma, S.; Ohtsu, I.; Fujimura, M.; Fukumori, F. OxyR is involved in the expression of thioredoxin reductase TrxB in Pseudomonas putida (2008), FEMS Microbiol. Lett., 289, 138-145.
[Ballal 2010] Ballal, A.; Manna, A.C. Control of thioredoxin reductase (trxB) transcription by SarA in Staphylococcus aureus (2010), J. Bacteriol., 192, 336-345.
[Araie 2008] Araie, H.; Suzuki, I.; Shiraiwa, Y. Identification and characterization of a selenoprotein, thioredoxin reductase, in a unicellular marine haptophyte alga, Emiliania huxleyi (2008), J. Biol. Chem., 283, 35329-35336.
[Potter 2009] Potter, A.J.; Kidd, S.P.; Edwards, J.L.; Falsetta, M.L.; Apicella, M.A.; Jennings, M.P.; McEwan, A.G. Thioredoxin reductase is essential for protection of Neisseria gonorrhoeae against killing by nitric oxide and for bacterial growth during interaction with cervical epithelial cells (2009), J. Infect. Dis., 199, 227-235.
[Greetham 2009] Greetham, D.; Grant, C.M. Antioxidant activity of the yeast mitochondrial one-Cys peroxiredoxin is dependent on thioredoxin reductase and glutathione in vivo (2009), Mol. Cell. Biol., 29, 3229-3240.
[Kirchsteiger 2009] Kirchsteiger, K.; Pulido, P.; Gonzalez, M.; Cejudo, F.J. NADPH thioredoxin reductase C controls the redox status of chloroplast 2-Cys peroxiredoxins in Arabidopsis thaliana (2009), Mol. Plant, 2, 298-307.
[Tibodeau 2009] Tibodeau, J.; Benson, L.; Isham, C.; Owen, W.; Bible, K. The anticancer agent chaetocin is a competitive substrate and inhibitor of thioredoxin reductase (2009), Antioxid. Redox Signal., 11, 1097-1106.
[Liu 2009] Liu, Z.B.; Shen, X. Thioredoxin reductase 1 upregulates MCP-1 release in human endothelial cells (2009), Biochem. Biophys. Res. Commun., 386, 703-708.
[Holmgren 2010] Holmgren, A.; Lu, J. Thioredoxin and thioredoxin reductase: current research with special reference to human disease (2010), Biochem. Biophys. Res. Commun., 396, 120-124.
[Damdimopoulou 2009] Damdimopoulou, P.E.; Miranda-Vizuete, A.; Arner, E.S.; Gustafsson, J.A.; Damdimopoulos, A.E. The human thioredoxin reductase-1 splice variant TXNRD1_v3 is an atypical inducer of cytoplasmic filaments and cell membrane filopodia (2009), Biochim. Biophys. Acta, 1793, 1588-1596.
[Machida 2009] Machida, T.; Kato, E.; Ishibashi, A.; Sato, J.; Kawasaki, S.; Niimura, Y.; Honjoh, K.; Miyamoto, T. Expression pattern of a chloroplast NADPH-dependent thioredoxin reductase in Chlorella vulgaris during hardening and its interaction with 2-Cys peroxiredoxin (2009), Biosci. Biotechnol. Biochem., 73, 695-701.
[Javvadi 2010] Javvadi, P.; Hertan, L.; Kosoff, R.; Datta, T.; Kolev, J.; Mick, R.; Tuttle, S.W.; Koumenis, C. Thioredoxin reductase-1 mediates curcumin-induced radiosensitization of squamous carcinoma cells (2010), Cancer Res., 70, 1941-1950.
[Yang 2010a] Yang, H.; Kang, M.; Guo, X.; Xu, B. Cloning, structural features, and expression analysis of the gene encoding thioredoxin reductase 1 from Apis cerana cerana (2010), Comp. Biochem. Physiol. B, 156, 229-236.
[Carvalho 2011] Carvalho, C.M.; Lu, J.; Zhang, X.; Arner, E.S.; Holmgren, A. Effects of selenite and chelating agents on mammalian thioredoxin reductase inhibited by mercury: implications for treatment of mercury poisoning (2011), FASEB J., 25, 370-381.
[Mandal 2010] Mandal, P.K.; Seiler, A.; Perisic, T.; Koelle, P.; Banjac Canak, A.; Foerster, H.; Weiss, N.; Kremmer, E.; Lieberman, M.W.; Bannai, S.; Kuhlencordt, P.; Sato, H.; Bornkamm, G.W.; Conrad, M. System x(c)- and thioredoxin reductase 1 cooperatively rescue glutathione deficiency (2010), J. Biol. Chem., 285, 22244-22253.
[Kapoor 2009] Kapoor, G.; Banyal, H.S. Glutathione reductase and thioredoxin reductase: novel antioxidant enzymes from Plasmodium berghei (2009), Korean J. Parasitol., 47, 421-424.
[Lepistoe 2009] Lepistoe, A.; Kangasjaervi, S.; Luomala, E.M.; Brader, G.; Sipari, N.; Keraenen, M.; Keinaenen, M.; Rintamaeki, E. Chloroplast NADPH-thioredoxin reductase interacts with photoperiodic development in Arabidopsis (2009), Plant Physiol., 149, 1261-1276.
[Nair 2012] Nair, P.M.; Choi, J. Characterization and transcriptional regulation of thioredoxin reductase 1 on exposure to oxidative stress inducing environmental pollutants in Chironomus riparius (2012), Comp. Biochem. Physiol. B, 161, 134-139.
[Moon 2015] Moon, J.C.; Lee, S.; Shin, S.Y.; Chae, H.B.; Jung, Y.J.; Jung, H.S.; Lee, K.O.; Lee, J.R.; Lee, S.Y. Overexpression of Arabidopsis NADPH-dependent thioredoxin reductase C (AtNTRC) confers freezing and cold shock tolerance to plants (2015), Biochem. Biophys. Res. Commun., 463, 1225-1229 .
[Qin 2015] Qin, H.; Liang, W.; Xu, Z.; Ye, F.; Li, X.; Zhong, L. Mechanistic insights into the inhibitory effects of palmitoylation on cytosolic thioredoxin reductase and thioredoxin (2015), Biochimie, 110, 25-35 .
[Pirazzini 2013] Pirazzini, M.; Bordin, F.; Rossetto, O.; Shone, C.; Binz, T.; Montecucco, C. The thioredoxin reductase-thioredoxin system is involved in the entry of tetanus and botulinum neurotoxins in the cytosol of nerve terminals (2013), FEBS Lett., 587, 150-155 .
[Sanchez-Riego 2016] Sanchez-Riego, A.M.; Mata-Cabana, A.; Galmozzi, C.V.; Florencio, F.J. NADPH-thioredoxin reductase C mediates the response to oxidative stress and thermotolerance in the cyanobacterium Anabaena sp. PCC7120 (2016), Front. Microbiol., 7, 1283 .
[Toivola 2013] Toivola, J.; Nikkanen, L.; Dahlstroem, K.M.; Salminen, T.A.; Lepistoe, A.; Vignols, H.F.; Rintamaeki, E. Overexpression of chloroplast NADPH-dependent thioredoxin reductase in Arabidopsis enhances leaf growth and elucidates in vivo function of reductase and thioredoxin domains (2013), Front. Plant Sci., 4, 389 .
[Wang 2013] Wang, P.; Wu, Y.; Li, X.; Ma, X.; Zhong, L. Thioredoxin and thioredoxin reductase control tissue factor activity by thiol redox-dependent mechanism (2013), J. Biol. Chem., 288, 3346-3358 .
[Puerto-Galan 2015] Puerto-Galan, L.; Perez-Ruiz, J.M.; Guinea, M.; Cejudo, F.J. The contribution of NADPH thioredoxin reductase C (NTRC) and sulfiredoxin to 2-Cys peroxiredoxin overoxidation in Arabidopsis thaliana chloroplasts (2015), J. Exp. Bot., 66, 2957-2966 .
[Kim 2017] Kim, M.; Khaleda, L.; Jung, I.; Kim, J.; Lee, S.; Cha, J.; Kim, W. Overexpression of chloroplast-localized NADPH-dependent thioredoxin reductase C (NTRC) enhances tolerance to photo-oxidative and drought stresses in Arabidopsis thaliana (2017), J. Plant Biol., 60, 175-180 .
[Smiri 2013] Smiri, M.; Jelali, N.; El Ghoul, J. Cadmium affects the NADP-thioredoxin reductase/thioredoxin system in germinating pea seeds (2013), J. Plant Interact., 8, 125-133 .
[Perez-Ruiz 2014] Perez-Ruiz, J.; Guinea, M.; Puerto-Galan, L.; Cejudo, F. NADPH thioredoxin reductase C is involved in redox regulation of the Mg-chelatase I subunit in Arabidopsis thaliana chloroplasts (2014), Mol. Plant, 7, 1252-1255 .
[Ishiga 2016] Ishiga, Y.; Ishiga, T.; Ikeda, Y.; Matsuura, T.; Mysore, K. NADPH-dependent thioredoxin reductase C plays a role in nonhost disease resistance against Pseudomonas syringae pathogens by regulating chloroplast-generated reactive oxygen species (2016), PeerJ, 4, e1938 .
[Naranjo 2016] Naranjo, B.; Mignee, C.; Krieger-Liszkay, A.; Hornero-Mendez, D.; Gallardo-Guerrero, L.; Cejudo, F.J.; Lindahl, M. The chloroplast NADPH thioredoxin reductase C, NTRC, controls non-photochemical quenching of light energy and photosynthetic electron transport in Arabidopsis (2016), Plant Cell Environ., 39, 804-822 .
[Richter 2013] Richter, A.S.; Peter, E.; Rothbart, M.; Schlicke, H.; Toivola, J.; Rintamaeki, E.; Grimm, B. Posttranslational influence of NADPH-dependent thioredoxin reductase C on enzymes in tetrapyrrole synthesis (2013), Plant Physiol., 162, 63-73 .
[Ojeda 2017] Ojeda, V.; Perez-Ruiz, J.M.; Gonzalez, M.; Najera, V.A.; Sahrawy, M.; Serrato, A.J.; Geigenberger, P.; Cejudo, F.J. NADPH thioredoxin reductase C and thioredoxins act concertedly in seedling development (2017), Plant Physiol., 174, 1436-1448 .
[Tamaki 2015] Tamaki, S.; Maruta, T.; Sawa, Y.; Shigeoka, S.; Ishikawa, T. Biochemical and physiological analyses of NADPH-dependent thioredoxin reductase isozymes in Euglena gracilis (2015), Plant Sci., 236, 29-36 .
[Najera 2017] Najera, V.A.; Gonzalez, M.C.; Perez-Ruiz, J.M.; Cejudo, F.J. An event of alternative splicing affects the expression of the NTRC gene, encoding NADPH-thioredoxin reductase C, in seed plants (2017), Plant Sci., 258, 21-28 .
[Fernandez 2014] Fernandez, J.; Wilson, R. Characterizing roles for the glutathione reductase, thioredoxin reductase and thioredoxin peroxidase-encoding genes of Magnaporthe oryzae during rice blast disease (2014), PLoS ONE, 9, e87300 .
[Kashima 2003] Kashima, Y.; Ishikawa, K. A hyperthermostable novel protein-disulfide oxidoreductase is reduced by thioredoxin reductase from hyperthermophilic archaeon Pyrococcus horikoshii (2003), Arch. Biochem. Biophys., 418, 179-185 .
[Jung 2020] Jung, H.-C.; Lim , J.K.; Yang, T.-J.; Kang, S.G.; Lee, H.S. Direct electron transfer between the frhAGB-encoded hydrogenase and thioredoxin reductase in the nonmethanogenic archaeon Thermococcus onnurineus NA1 (2020), Appl. Environ. Microbiol., 86, e02630-19 .
[Ren 2018] Ren, X.; Zou, L.; Lu, J.; Holmgren, A. Selenocysteine in mammalian thioredoxin reductase and application of ebselen as a therapeutic (2018), Free Radic. Biol. Med., 127, 238-247 .
[Liao 2017] Liao, X.; Yang, F.; Li, H.; So, P.K.; Yao, Z.; Xia, W.; Sun, H. Targeting the thioredoxin reductase-thioredoxin system from Staphylococcus aureus by silver ions (2017), Inorg. Chem., 56, 14823-14830 .
[Cao 2020] Cao, X.; Lilla, S.; Cao, Z.; Pringle, M.A.; Oka, O.B.V.; Robinson, P.J.; Szmaja, T.; van Lith, M.; Zanivan, S.; Bulleid, N.J. The mammalian cytosolic thioredoxin reductase pathway acts via a membrane protein to reduce ER-localised proteins (2020), J. Cell Sci., 133, jcs241976 .
[Gonzalez 2019] Gonzalez, M.; Delgado-Requerey, V.; Ferrandez, J.; Serna, A.; Cejudo, F.J. Insights into the function of NADPH thioredoxin reductase C (NTRC) based on identification of NTRC-interacting proteins in vivo (2019), J. Exp. Bot., 70, 5787-5798 .
[Mikheyeva 2019] Mikheyeva, I.; Thomas, J.; Kolar, S.; Corvaglia, A.; Gaia, N.; Leo, S.; Francois, P.; Liu, G.; Rawat, M.; Cheung, A. YpdA, a putative bacillithiol disulfide reductase, contributes to cellular redox homeostasis and virulence in Staphylococcus aureus (2019), Mol. Microbiol., 111, 1039-1056 .
[Nikkanen 2019] Nikkanen, L.; Guinea Diaz, M.; Toivola, J.; Tiwari, A.; Rintamaeki, E. Multilevel regulation of non-photochemical quenching andstate transitions by chloroplast NADPH-dependent thioredoxin reductase (2019), Physiol. Plant., 166, 211-225 .
[Nikkanen 2018] Nikkanen, L.; Toivola, J.; Trotta, A.; Diaz, M.G.; Tikkanen, M.; Aro, E.M.; Rintamaeki, E. Regulation of cyclic electron flow by chloroplast NADPH-dependent thioredoxin system (2018), Plant Direct, 2, e00093 .
[Cejudo 2021] Cejudo, F.J.; Gonzalez, M.C.; Perez-Ruiz, J.M. Redox regulation of chloroplast metabolism (2021), Plant Physiol., 186, 9-21 .
[Kameritsch 2021] Kameritsch, P.; Singer, M.; Nuernbergk, C.; Rios, N.; Reyes, A.M.; Schmidt, K.; Kirsch, J.; Schneider, H.; Mueller, S.; Pogoda, K.; Cui, R.; Kirchner, T.; de Wit, C.; Lange-Sperandio, B.; Pohl, U.; Conrad, M.; Radi, R.; Beck, H. The mitochondrial thioredoxin reductase system (TrxR2) in vascular endothelium controls peroxynitrite levels and tissue integrity (2021), Proc. Natl. Acad. Sci. USA, 118, e1921828118 .